Organism: Staphylococcus aureus (strain JH9)

Sub-pathway: pimeloyl-CoA from pimelate
Step 1 of 1: 6-carboxyhexanoate--CoA ligase, gene bioW (SaurJH9_2449), UniProt A5IVK3, EC 6.2.1.14
  heptanedioate + ATP + CoA = 6-carboxyhexanoyl-CoA + AMP + diphosphate [RHEA:14781]
  Cofactors: Mg(2+)
  Evidence for the pathway: by sequence model

Pathway: pimeloyl-CoA biosynthesis (metabolic intermediate metabolism) in Staphylococcus aureus (strain JH9).
